Curated chemical-gene interactions, Comparative Toxicogenomics Database
Organism: Homo sapiens

Effects on cell and tissue processes:
- [sodium arsenite affects carbohydrate metabolic process] which results in decreased abundance of the compound, in Hep G2 Cells (PMID 38734222)

Compound: chrysomycin A (MeSH C035075)
